Target: PDE6A
Organism: Homo sapiens
Identifier: P16499
Protein name: Rod cGMP-specific 3',5'-cyclic phosphodiesterase subunit alpha

Regulation collected from pathway and interaction resources:
1. PDE6G (Rod cGMP 3',5'-cyclic phosphodiesterase subunit gamma) inhibits (majority of sources) or activates PDE6A [Cui2007, SIGNOR, Wang; PMID 20940301]
2. Signalling regulators without a cited paper, each activates PDE6A: GNAT1 [KEGG, Wang]; GNGT2 [Cui2007, Wang]
3. Signalling regulators without a cited paper, each inhibits PDE6A: GNB5, RGS9, RGS9BP [Wang]
4. CRX (Cone-rod homeobox protein) induces transcription of PDE6A [ExTRI, NTNU.Curated; PMID 15001570]
5. NRL (Neural retina-specific leucine zipper protein) induces transcription of PDE6A [ExTRI, GEREDB, NTNU.Curated; PMID 15001570]
6. SP1 (Transcription factor Sp1) induces transcription of PDE6A [RegNetwork, TRED, TRRUST, DoRothEA confidence A; PMID 9770645]
7. Binding partners, no direction known: PDE6B [Cui2007, Wang]

Intercellular roles and location: intracellular, plasma membrane, receptor